SNR43 (SGD:S000006503)
GO-CAM causal activity model. Organism: Saccharomyces cerevisiae S288C.

Annotated activities:
- SNR43 acts in rRNA pseudouridine synthesis [match to sequence model: PMID 18332121]
- SNR43 has rRNA pseudouridylation guide activity [mutant phenotype: PMID 15923376]
Other statements:
- SNR43 (located in nucleolus) [curator inference: PMID 15923376]
- SNR43 (part of box H/ACA snoRNP complex) [physical interaction: PMID 15923376]